Pathway: biotin biosynthesis
Organism: Acinetobacter baumannii (strain AYE)

Class: Cofactor biosynthesis

Sub-pathway: biotin from 7,8-diaminononanoate
Step 2 of 2: Biotin synthase, gene bioB (ABAYE2129), UniProt B0VCA8, EC 2.8.1.6
  (4R,5S)-dethiobiotin + (sulfur carrier)-SH + 2 reduced [2Fe-2S]-[ferredoxin] + 2 S-adenosyl-L-methionine = (sulfur carrier)-H + biotin + 2 5'-deoxyadenosine + 2 L-methionine + 2 oxidized [2Fe-2S]-[ferredoxin] [RHEA:22060]
  Cofactors: [4Fe-4S] cluster, [2Fe-2S] cluster
  Evidence for the pathway: by sequence model
